Aspartate carbamoyltransferase (gene PYRB, UniProt Q4JVG8, HMDBP12449); also called Aspartate transcarbamylase, ATCase

Organism: Corynebacterium jeikeium K411
EC: 2.1.3.2
Domains: OTCace (PF00185), OTCace_N (PF02729)

Pathways:
Alanine, aspartate and glutamate metabolism (map00250); Biosynthesis of cofactors (map01240); Pyrimidine metabolism (map00240); UMP biosynthesis via de novo pathway

Associated metabolites:
Carbamoyl

Gene Ontology:
Biological process: cellular amino acid metabolic process; 'de novo' pyrimidine nucleobase biosynthetic process; 'de novo' UMP biosynthetic process
Molecular function: amino acid binding; aspartate carbamoyltransferase activity

References:
PMID 15968079